MNXR103720: Galactosylceramidase

Reaction: sphing-4-enine (MNXM1364420) + D-Galactose (MNXM1364488) + H(+) (MNXM1) = beta-D-galactosyl-(1<->1)-sphing-4-enine (MNXM730888) + H2O (WATER)
Mass and charge balanced.
Compounds:
- sphing-4-enine (MNXM1364420; chebi:26743), C18H37NO2, charge 0, SMILES CCCCCCCCCCCCCC=C[C@@H](O)[C@@H](N)CO
- D-Galactose (MNXM1364488; biggM:gal), C6H12O6, charge 0, SMILES OC[C@H]1O[C@H](O)[C@H](O)[C@@H](O)[C@H]1O
- H(+) (MNXM1; mnx:PROTON), H, charge 1, SMILES [H+]
- beta-D-galactosyl-(1<->1)-sphing-4-enine (MNXM730888; chebi:57934), C24H48NO7, charge 1, SMILES CCCCCCCCCCCCC/C=C/[C@@H](O)[C@@H]([NH3+])CO[C@@H]1O[C@H](CO)[C@H](O)[C@H](O)[C@H]1O
- H2O (WATER; mnx:WATER), H2O, charge 0, SMILES [H]O[H]

The same reaction in each source database:
- BiGG RE2717L (Galactosylceramidase): D-Galactose + Sphingosine cytosol = H2O H2O + Psychosine(1+); Galactosylsphingosine
